iYali: Biosynthesis of secondary metabolites
Organism: Yarrowia lipolytica
15 reactions and 10 genes.

reaction | equation | compartment | EC | gene rule | PMID
L-hydroxyproline reductase (NADP) | 1-pyrroline-3-hydroxy-5-carboxylic acid + 2 H+ + NADPH => L-proline + NADP(+) | cytoplasm | 1.5.1.2 | YALI0B14399g | -
N-acteylglutamate synthase | acetyl-CoA + L-glutamate => CoA + H+ + N-acetyl-L-glutamate | mitochondrion | 2.3.1.1, 2.3.1.35 | YALI0E13057g | -
acetylglutamate kinase | ATP + N-acetyl-L-glutamate => ADP + N-acetyl-L-gamma-glutamyl phosphate | mitochondrion | 1.2.1.38, 2.7.2.8 | YALI0B17666g | -
N-acetyl-g-glutamyl-phosphate reductase | H+ + N-acetyl-L-gamma-glutamyl phosphate + NADPH => 2-acetamido-5-oxopentanoate + NADP(+) + phosphate | mitochondrion | 1.2.1.38, 2.7.2.8 | YALI0B17666g | -
acteylornithine transaminase | 2-acetamido-5-oxopentanoate + L-glutamate => 2-oxoglutarate + N(2)-acetyl-L-ornithine | mitochondrion | 2.6.1.11 | YALI0D22847g | -
ornithine transacetylase | L-glutamate + N(2)-acetyl-L-ornithine => N-acetyl-L-glutamate + ornithine | mitochondrion | 2.3.1.1, 2.3.1.35 | YALI0E13057g | -
proline oxidase (NAD) | FAD + L-proline => 1-pyrroline-5-carboxylate + FADH2 | mitochondrion | 1.5.5.2 | YALI0B09625g | -
pyrroline-5-carboxylate reductase | 1-pyrroline-5-carboxylate + 2 H+ + NADPH => L-proline + NADP(+) | cytoplasm | 1.5.1.2 | YALI0B14399g | -
arginase | H2O + L-arginine => ornithine + urea | cytoplasm | 3.5.3.1 | YALI0E07535g | -
ornithine carbamoyltransferase | carbamoyl phosphate + ornithine => H+ + L-citrulline + phosphate | cytoplasm | 2.1.3.3 | YALI0D14894g | -
argininosuccinate synthase | ATP + L-aspartate + L-citrulline <=> (N(omega)-L-arginino)succinic acid + AMP + diphosphate + H+ | cytoplasm | 6.3.4.5 | - | 35347
argininosuccinate lyase | (N(omega)-L-arginino)succinic acid <=> fumarate + L-arginine | cytoplasm | 4.3.2.1 | YALI0D26367g | -
ornithine transaminase | 2-oxoglutarate + ornithine => L-glutamate + L-glutamic 5-semialdehyde | cytoplasm | 2.6.1.13 | YALI0C04433g | -
asparagine synthase (glutamine-hydrolysing) | ATP + H2O + L-aspartate + L-glutamine => AMP + diphosphate + H+ + L-asparagine + L-glutamate | cytoplasm | 6.3.5.4 | YALI0A13387g | 9881155
L-asparaginase | H2O + L-asparagine <=> ammonium + L-aspartate | cytoplasm | 3.5.1.1 | - | 8026756